Curated chemical-gene interactions, Comparative Toxicogenomics Database
Organism: Leptinotarsa decemlineata

Interactions in context:
- ADAM10 protein affects the susceptibility to the compound (PMID 27918112)

Compound: insecticidal crystal protein, Bacillus Thuringiensis (MeSH C030956)
